Schematic representation showing the changes in metabolic pathways of amino acid metabolites amid ARDS
Metabolic Regulation in Acute Respiratory Distress Syndrome: Implications for Inflammation and Oxidative Stress. Lixia Yue, et al. Int J Chron Obstruct Pulmon Dis. 2025;20(NA). PMC11846517, F3

A schematic representation showing the changes in metabolic pathways of amino acid metabolites amid ARDS. During ARDS, there exist aberrations in the levels of certain amino acids like glutamine and arginine. The metabolism of these amino acids is regulated by other amino acids or signaling molecules, acting to either stimulate or curtail the mitochondrial oxygen free radicals production. However, these free radicals possess the potential to damage DNA and cellular membranes. For further information, refer to the main body of the text

Possible Homo sapiens genes, matched automatically to the figure's text: XK, NLRP1, CRK, MAPK14, MAPK1, AIMP2, GRAP2, AHSA1, POLDIP2, MAPK11, MAPK12, MAPK13, MAPK3, MAPK8, MAPK9, MAPK10, NOS1, NOS2, NOS3, DECR1, PRRT2, PRKCA, PRKCB, PRKCD, PRKCE, PRKCG, PRKCH, PRKCI, PRKCQ, PRKCZ, PRKD3
